Pathway: 4-amino-4-deoxy-beta-L-arabinose-lipid A biosynthesis
Organism: Escherichia coli (strain K12 / DH10B)

Class: Lipopolysaccharide metabolism

Member: Undecaprenyl phosphate-alpha-4-amino-4-deoxy-L-arabinose arabinosyl transferase, gene arnT (ECDH10B_2417), UniProt B1X8X0, EC 2.4.2.43
  4-amino-4-deoxy-alpha-L-arabinopyranosyl di-trans,octa-cis-undecaprenyl phosphate + lipid IVA = lipid IIA + di-trans,octa-cis-undecaprenyl phosphate.
  Location: Cell inner membrane; Multi-pass membrane protein
  Evidence for the pathway: by sequence model
